# References for The RelA-associated Inhibitor (RAI) Family (TC 8.A.183)

Bergamaschi, D., Y. Samuels, N.J. O'Neil, G. Trigiante, T. Crook, J.K. Hsieh, D.J. O'Connor, S. Zhong, I. Campargue, M.L. Tomlinson, P.E. Kuwabara, and X. Lu. (2003). iASPP oncoprotein is a key inhibitor of p53 conserved from worm to human. Nat. Genet. 33: 162-167.
Frachon, N., S. Demaretz, E. Seaayfan, L. Chelbi, D. Bakhos-Douaihy, and K. Laghmani. (2024). AUP1 Regulates the Endoplasmic Reticulum-Associated Degradation and Polyubiquitination of NKCC2. Cells 13:.
Klemm, E.J., E. Spooner, and H.L. Ploegh. (2011). Dual role of ancient ubiquitous protein 1 (AUP1) in lipid droplet accumulation and endoplasmic reticulum (ER) protein quality control. J. Biol. Chem. 286: 37602-37614.
Zheng, S., D. Zhao, G. Hou, S. Zhao, W. Zhang, X. Wang, L. Li, L. Lin, T.S. Tang, and Y. Hu. (2022). iASPP suppresses Gp78-mediated TMCO1 degradation to maintain Ca homeostasis and control tumor growth and drug resistance. Proc. Natl. Acad. Sci. USA 119:.